Histone methyltransferase KMT2D mediated lipid metabolism via peroxisome proliferator-activated receptor gamma in prostate cancer
Histone methyltransferase KMT2D mediated lipid metabolism via peroxisome proliferator-activated receptor gamma in prostate cancer. Qiliang Zhai, et al. Transl Cancer Res. 2022 Aug;11(8):2607-2621. PMC9459503, F6

Model illustrating the mechanism by which KMT2D and PPARγ interact to influence lipogenesis in PCa. In prostate cancer cells, PPARγ interacts and binds to the KMT2D after ligand activation. The complex then binds to the response element (PPRE sequence) of the PPARγ transcription factor to regulate the transcription of downstream genes. The completion of this process promotes the lipid metabolism pathway and affects the supply of energy for cell growth. KMT2D, kinase tethers histone-lysine N-methyltransferase 2D; PPARγ, peroxisome proliferator-activated receptor gamma; PCa, prostate cancer; PPRE, peroxisome proliferator response element.

Possible Homo sapiens genes, matched automatically to the figure's text: KMT2D, FASN, ACLY
